Anetholtrithion (JAN)
KEGG drug D01584
Also called: Athenentol (TN)

[Properties]
* Formula: C10H8OS3
* Exact mass: 239.9737
* Mol weight: 240.37

[Efficacy]
* Salivation accelaletor

[Classification]
* Anatomical Therapeutic Chemical (ATC) classification > A ALIMENTARY TRACT AND METABOLISM > A16 OTHER ALIMENTARY TRACT AND METABOLISM PRODUCTS > A16A OTHER ALIMENTARY TRACT AND METABOLISM PRODUCTS > A16AX Various alimentary tract and metabolism products > A16AX02 Anethole trithione

[Comment]
* ATC code: A16AX02

[Cross-references]
* CAS: 532-11-6
* PubChem: 7848647
* ChEBI: 31221
* LigandBox: D01584
* NIKKAJI: J33.400F
